7,8-dihydroneopterin triphosphate biosynthesis in Cupriavidus pinatubonensis (strain JMP 134 / LMG 1197) (Cupriavidus necator (strain JMP 134))

Class: Cofactor biosynthesis

Sub-pathway: 7,8-dihydroneopterin triphosphate from GTP
Step 1 of 1: GTP cyclohydrolase FolE2, gene folE2 (Reut_A0883), UniProt Q474C1, EC 3.5.4.16
  GTP + H2O = 7,8-dihydroneopterin 3'-triphosphate + formate + H(+) [RHEA:17473]
  Evidence for the pathway: by sequence model
